Pathway figure: Proposed model of Cdk2 phosphorylation of Bcl-xL in cisplatin-induced apoptosis
Paper: Mimicking Cdk2 phosphorylation of Bcl-xL at Ser73 results in caspase activation and Bcl-xL cleavage. NS Seng, et al. Cell Death Discov. 2016;2:16001. PMC4880054, F6

Caption: The proposed model of Cdk2 phosphorylation of Bcl-xL in cisplatin-induced apoptosis. Cdk2 activated in response to cisplatin treatment phosphorylated Bcl-xL at Ser73. Bcl-xL, when phosphorylated at Ser73, promoted self-oligomerization to engage in caspase-dependent mitochondrial pathway of apoptosis. In the process, active capases cleaved Bcl-xL at previously reported sites, D61 and D76. However, the resulting cleavage products of Bcl-xL were not necessary for apoptosis. Phosphorylation of Bcl-xL at Ser73 was sufficient to induce cell death. Inhibition of Cdk2 using DN-Cdk2 or purvalanol and inhibition of active caspases using zVAD-fmk blocked caspase activation, and subsequent Bcl-xL cleavage.
